NAT2 (Homo sapiens): relations recorded in KEGG
These relations were computed from reaction records, so a cited paper may support only one of the underlying steps.

NAT2 catalyses a step that follows the step catalysed by ACAA1 [PMID 6766863, 11330072]; DLAT; GCAT.
NAT2 catalyses a step that precedes the step catalysed by AACS [PMID 7061490, 9024171, 12623130, 19842618, 20102333, 23396451]; AASDHPPT [PMID 9024171, 11286508, 12815048, 19842618]; ACAA1 [PMID 6766863, 11330072]; AWAT2; CPT1A [PMID 9691089]; CPT1B [PMID 9344464]; CPT1C; CPT2 [PMID 1528846]; DLAT; ELOVL6; GCAT; SOAT1.